P2RX3 (purinergic receptor P2X 3)
Homo sapiens, PhosphoSitePlus regulatory sites

Protein type: Channel, ligand-gated; Membrane protein, integral; Membrane protein, multi-pass
UniProt: P56373

Modified sites with a known effect (4):
- T134 phosphorylation: LPGGGILtGRCVNYS | domain P2X_receptor | function: receptor desensitization, altered | PMID 16226373
- S178 phosphorylation: FTIFIKNsIRFPLFN | domain P2X_receptor | function: receptor desensitization, altered | PMID 16226373
- T196 phosphorylation: GNLLPNLtARDMKTC | domain P2X_receptor | function: receptor desensitization, altered | PMID 16226373
- S269 phosphorylation: FTRLDSVsEKSSVSP | domain P2X_receptor | function: receptor desensitization, altered | PMID 16226373
